L-threonine biosynthesis in Caulobacter vibrioides (strain ATCC 19089 / CIP 103742 / CB 15) (Caulobacter crescentus)

Class: Amino-acid biosynthesis

Sub-pathway: L-threonine from L-aspartate
Step 4 of 5: Homoserine kinase, gene thrB (CC_3364), UniProt Q9A342, EC 2.7.1.39
  L-homoserine + ATP = O-phospho-L-homoserine + ADP + H(+) [RHEA:13985]
  Evidence for the pathway: by sequence model
